Cct2: innate immunity interactions
Curated in InnateDB. Organism: Mus musculus.

- Eed interacts with Cct2 (physical association). coimmunoprecipitation, stem cell, embryo, PMID 24457600; affinity chromatography technology, PMID 24457600